Caption: The recognized receptors for TRAIL. TRAIL connects with two agonistic receptors, termed TRAIL-R1 (DR4) and TRAIL-R2 (DR5), and three antagonistic receptors, termed TRAIL-R3 (DcR1), TRAIL-R4 (DcR2) as well as a soluble receptor, known as osteoprotegerin (OPG). TRAIL, Tumor necrosis factor-related apoptosis inducing ligand.
Paper: Harnessing TRAIL-Induced Apoptosis Pathway for Cancer Immunotherapy and Associated Challenges. Ehsan Razeghian, et al. Front Immunol. 2021;12:699746. PMC8417882, F1
Pathway figure: Harnessing TRAIL-Induced Apoptosis Pathway for Cancer Immunotherapy and Associated Challenges
